A KEGG ortholog group

## Reactions catalysed
Dimethylallyl diphosphate + Brevianamide F <=> Diphosphate + Tryprostatin B (R10340)

## Pathways
Staurosporine biosynthesis (map00404)
Metabolic pathways (map01100)
Biosynthesis of secondary metabolites (map01110)

## Modules
Fumitremorgin alkaloid biosynthesis, tryptophan + proline => fumitremorgin C/A (M00786)

## Functional classification
KEGG Orthology (KO) > Brite Hierarchies > Protein families: metabolism > Prenyltransferases
Enzymes > 2. Transferases > 2.5  Transferring alkyl or aryl groups, other than methyl groups > 2.5.1  Transferring alkyl or aryl groups, other than methyl groups (only sub-subclass identified to date) > 2.5.1.106  this ortholog
Prenyltransferases > Compound prenylation > Indole prenyltransferase

The ortholog described above: tryprostatin B synthase
KEGG ortholog K14132
Symbol: FTMPT1
EC: 2.5.1.106

## References
Grundmann A and Li SM. Overproduction, purification and characterization of FtmPT1, a brevianamide F prenyltransferase from Aspergillus fumigatus. Microbiology 151:2199-207 (2005) doi:10.1099/mic.0.27962-0
